Reaction: UDP-N-acetyl-alpha-D-muramate (MNXM1107410) + ATP (MNXM3) + L-alanyl-gamma-D-glutamyl-meso-2,6-diaminopimelate (MNXM726061) = UDP-N-acetyl-alpha-D-muramoyl-L-alanyl-gamma-D-glutamyl-meso-2,6-diaminopimelate (MNXM1446) + H(+) (MNXM1) + ADP (MNXM40333) + phosphate (MNXM9)
Mass and charge balanced.

The same reaction in each source database:
- Rhea: UDP-N-acetyl-alpha-D-muramate + L-alanyl-gamma-D-glutamyl-meso-2,6-diaminopimelate + ATP = UDP-N-acetyl-alpha-D-muramoyl-L-alanyl-gamma-D-glutamyl-meso-2,6-diaminopimelate + ADP + phosphate + H(+)

Names: UDP-N-acetylmuramate L-alanyl-gamma-D-glutamyl-meso-2,6-diaminoheptanedioate ligase
EC numbers: 6.3.2.45 (UDP-N-acetylmuramate L-alanyl-gamma-D-glutamyl-meso-2,6-diaminoheptanedioate ligase)
Source identifiers: Rhea 29563
MetaNetX MNXR166592
